L-serine biosynthesis in Geobacillus kaustophilus (strain HTA426)

Class: Amino-acid biosynthesis

Sub-pathway: L-serine from 3-phospho-D-glycerate
Step 2 of 3: Phosphoserine aminotransferase, gene serC (GK0649), UniProt Q5L296, EC 2.6.1.52
  O-phospho-L-serine + 2-oxoglutarate = 3-phosphooxypyruvate + L-glutamate [RHEA:14329]
  4-(phosphooxy)-L-threonine + 2-oxoglutarate = (R)-3-hydroxy-2-oxo-4-phosphooxybutanoate + L-glutamate [RHEA:16573]
  Cofactors: pyridoxal 5'-phosphate
  Location: Cytoplasm
  Function: Catalyzes the reversible conversion of 3-phosphohydroxypyruvate to phosphoserine and of 3-hydroxy-2-oxo-4-phosphonooxybutanoate to phosphohydroxythreonine.
  Evidence for the pathway: by sequence model
